Functional roles, each with the reactions it catalyses.

NAD kinase (EC 2.7.1.23)
  ATP + NAD <=> NADP + ADP + H+ (rxn00077)
  NAD + TTP <=> NADP + H+ + dTDP (rxn10060)
Glutamine amidotransferase chain of NAD synthetase
  H2O + L-Glutamine => NH3 + L-Glutamate (rxn00189)
  H2O + ATP + L-Glutamine + Deamido-NAD <=> NAD + PPi + AMP + L-Glutamate + H+ (rxn00190)
L-aspartate oxidase (EC 1.4.3.16)
  H2O + O2 + L-Aspartate => NH3 + H2O2 + Oxaloacetate (rxn00262)
  O2 + L-Aspartate => H2O2 + Iminoaspartate (rxn00338)
Quinolinate synthetase (EC 4.1.99.-)
  Glycerone-phosphate + Iminoaspartate => 2 H2O + Phosphate + H+ + Quinolinate (rxn02988)
Quinolinate phosphoribosyltransferase [decarboxylating] (EC 2.4.2.19)
  CO2 + PPi + Nicotinate ribonucleotide <=> 2 H+ + PRPP + Quinolinate (rxn02402)
Nicotinate phosphoribosyltransferase (EC 2.4.2.11)
  PPi + Nicotinate ribonucleotide <=> H+ + PRPP + Niacin (rxn01265)
Nicotinamidase (EC 3.5.1.19)
  H2O + Nicotinamide <=> NH3 + Niacin (rxn00938)
ADP-ribose pyrophosphatase (EC 3.6.1.13)
  H2O + ADPribose => AMP + 2 H+ + ribose-5-phosphate (rxn00775)
Ribosylnicotinamide kinase (EC 2.7.1.22)
  ATP + N-Ribosylnicotinamide <=> ADP + H+ + Nicotinamide ribonucleotide (rxn01671)
Nicotinamide-nucleotide adenylyltransferase, NadM family (EC 2.7.7.1)
  ATP + H+ + Nicotinamide ribonucleotide <=> NAD + PPi (rxn00105)
Nicotinamide-nucleotide adenylyltransferase, NadR family (EC 2.7.7.1)
  ATP + H+ + Nicotinamide ribonucleotide <=> NAD + PPi (rxn00105)
Nicotinate-nucleotide adenylyltransferase (EC 2.7.7.18)
  ATP + H+ + Nicotinate ribonucleotide <=> PPi + Deamido-NAD (rxn02155)
NAD synthetase (EC 6.3.1.5)
  ATP + NH3 + Deamido-NAD <=> NAD + PPi + AMP + H+ (rxn00138)
Nicotinamide phosphoribosyltransferase (EC 2.4.2.12)
  PPi + Nicotinamide ribonucleotide <=> H+ + PRPP + Nicotinamide (rxn00941)
Ribosyl nicotinamide transporter, PnuC-like
  Nicotinamide ribonucleotide [outside] <=> Nicotinamide ribonucleotide [inside] (rxn10181)

The SEED subsystem above is Bacterial short NadE.
Class: Experimental Subsystems > Supplement for the paper 1